Curated chemical-gene interactions, Comparative Toxicogenomics Database
Organism: Homo sapiens

The compound results in decreased secretion of protein:
- CXCL10 (PMID 17996064)

The compound results in decreased activity of protein:
- MAPK14 (PMID 28629242)

Interactions in context:
- the compound promotes the reaction [TNF protein results in increased activity of CASP3 protein] (PMID 28629242)
- the compound inhibits the reaction [Lipopolysaccharides results in increased expression of CXCL1 protein] (PMID 14997032)
- the compound inhibits the reaction [Dinitrofluorobenzene results in increased secretion of CXCL8 protein] (PMID 19427879)
- the compound inhibits the reaction [Lipopolysaccharides results in increased expression of CXCL8 protein] (PMID 14997032, 28629242)
- the compound inhibits the reaction [Lipopolysaccharides results in decreased expression of CXCR1 protein] (PMID 14997032)
- the compound inhibits the reaction [Lipopolysaccharides results in decreased expression of CXCR2 protein] (PMID 14997032)
- the compound inhibits the reaction [Dinitrofluorobenzene results in increased expression of ICAM1 protein] (PMID 19427879)
- the compound inhibits the reaction [Lipopolysaccharides results in increased expression of IL1B protein] (PMID 28629242)
- the compound inhibits the reaction [Lipopolysaccharides results in increased expression of TNF protein] (PMID 28629242)

Effects on cell and tissue processes:
- the compound inhibits the reaction [Nitroprusside results in increased cell death], in HeLa Cells (PMID 36524533)
- the compound inhibits the reaction [Tetradecanoylphorbol Acetate results in increased cell migration], in HeLa Cells (PMID 24951586)
- the compound promotes the reaction [Lipopolysaccharides results in increased JUN kinase activity], in U937 Cells (PMID 28629242)
- the compound inhibits the reaction [bromopyruvate results in increased positive regulation of apoptotic process], in HL-60 Cells (PMID 24307199)
- the compound inhibits the reaction [bromopyruvate results in increased positive regulation of necrotic cell death], in HL-60 Cells (PMID 24307199)

Compound: doramapimod (MeSH C452139)
